A lipid-related gene of Homo sapiens (LIPID MAPS Proteome Database).

Summary: This gene encodes a member of the annexin family. Members of this calcium-dependent phospholipid-binding protein family play a role in the regulation of cellular growth and in signal transduction pathways. This protein functions in the inhibition of phopholipase A2 and cleavage of inositol 1,2-cyclic phosphate to form inositol 1-phosphate. This protein may also play a role in anti-coagulation. [provided by RefSeq, Jul 2008]
Function: Inhibitor of phospholipase A2, also possesses anti- coagulant properties. Also cleaves the cyclic bond of inositol 1,2-cyclic phosphate to form inositol 1-phosphate.
Similarity: Belongs to the annexin family.
Similarity: Contains 4 annexin repeats.
GO function: calcium ion binding (IEA); calcium-dependent phospholipid binding (IDA); calcium-dependent protein binding (IPI); phospholipase A2 inhibitor activity (IEA)
GO process: defense response to bacterium (IDA); neutrophil degranulation (IDA); phagocytosis (IDA); positive regulation of angiogenesis (IDA); positive regulation of endothelial cell migration (IDA); positive regulation of sequence-specific DNA binding transcription factor activity (IDA)
GO component: cytoplasm (IDA); extracellular vesicular exosome (IDA); membrane (IDA); phagocytic vesicle membrane (IDA); plasma membrane (IDA); specific granule (IDA)
Domains: Annexin; Annexin repeat, conserved site; Annexin, type III; Annexin_repeat

The entry described above is ANXA3, annexin A3 (Homo sapiens).